MNXR206603: reaction in the MetaNetX namespace

Reaction: (2E,8Z)-tetradecadienoyl-CoA = trans-3-cis-8-tetradecadienoyl-CoA
Mass and charge balanced.
Compounds:
- (2E,8Z)-tetradecadienoyl-CoA (MNXM1413007; chebi:233831), C35H54N7O17P3S, charge -4, SMILES CCCCC/C=C\CCCC/C=C/C(=O)SCCNC(=O)CCNC(=O)[C@H](O)C(C)(C)COP(=O)([O-])OP(=O)([O-])OC[C@H]1O[C@@H](N2C=NC3=C2N=CN=C3N)[C@H](O)[C@@H]1OP(=O)([O-])[O-]
- trans-3-cis-8-tetradecadienoyl-CoA (MNXM1560363; vmhM:CE5119), C35H54N7O17P3S, charge -4, SMILES CCCCC/C=C/CCC/C=C/CC(=O)SCCN=C([O-])CCN=C([O-])[C@@H](O)C(C)(C)COP(=O)(O)OP(=O)(O)OC[C@@H]1O[C@H](N2C=NC3=C(N)N=CN=C32)[C@@H](O)[C@H]1OP(=O)([O-])[O-]

The same reaction in each source database:
- VMH RE3003M: trans-2-cis-8-tetradecadienoyl-CoA => trans-3-cis-8-tetradecadienoyl-CoA
